SynGO synapse annotation of Kcnd2
GO-CAM causal activity model. Organism: Rattus norvegicus.
Rationale: Fig.S1: "Immunogold labeling for endogenous Kv4.2 showing its expression in CA1 spines. ... Most gold particles were detected in postsynaptic spines but not directly in the postsynaptic density." - Based on the known transmembrane topology of the protein, the "integral component of ... membrane" term was chosen.. Experimental description: "Supplementary Figure 1. Immunogold labeling for endogenous Kv4.2 showing its expression in CA1 spines. Antibodies against Kv4.2 (K57/1, 5.5 ug/ml) were labeled with 10 nm gold and applied in sections of the hippocampal CA1 stratum radiatum of two P37 male Sprague-Dawley rats, after (Petralia et al., 2005)."
Gene products: Kcnd2

Annotated activities:
1. activity of Kcnd2 [PMID 17582333]
   occurs in: postsynaptic membrane (part of glutamatergic synapse (part of hippocampal formation)) [PMID 17582333]